Target: IL6R
Organism: Homo sapiens
Identifier: A0A087WTB5

Regulation collected from pathway and interaction resources:
1. IL6 (Interleukin-6) acts on IL6R [EMBRACE, Ramilowski2015; PMID 12829785, 14557255, 3136546]
2. CNTF (Ciliary neurotrophic factor) acts on IL6R [EMBRACE, Ramilowski2015; PMID 1281789]

Intercellular roles and location: receptor
SIGNOR pathways: IL6 Signaling; Multiple sclerosis; SARS-CoV CYTOKINE STORM; iCAF signaling in PDAC
NetPath pathways: Interleukin-6 (IL-6)
SignaLink pathways: JAK/STAT